Kinetic measurements of one enzymatic reaction
Rhodococcus globerulus: Ammonia-lyases (EC 4.3.1), oxd (Q76EV4). Source: A gene cluster responsible for alkylaldoxime metabolism coexisting with nitrile hydratase and amidase in Rhodococcus globerulus A-4 (PMID 14556637).
  - forward direction; recombinant; pH 7, 30 °C; concentration(Z-Phenylacetaldoxime) 0.005 M, Km(Z-Phenylacetaldoxime) 0.0014 M, Vmax 2.333e-06 katal g^-1, Vmax/Km(Z-Phenylacetaldoxime) 0.001667 katal M^-1 g^-1

Reaction: Z-Phenylacetaldoxime <-> H2O + Z-Phenylacetonitrile (SABIO-RK)